Organism: Streptococcus pyogenes serotype M12 (strain MGAS9429)

Sub-pathway: D-glyceraldehyde 3-phosphate and acetaldehyde from 2-deoxy-alpha-D-ribose 1-phosphate
Step 1 of 2: Phosphopentomutase, gene deoB (MGAS9429_Spy0752), UniProt Q1JM72, EC 5.4.2.7
  2-deoxy-alpha-D-ribose 1-phosphate = 2-deoxy-D-ribose 5-phosphate [RHEA:27658]
  alpha-D-ribose 1-phosphate = D-ribose 5-phosphate [RHEA:18793]
  Cofactors: Mn(2+)
  Location: Cytoplasm
  Function: Isomerase that catalyzes the conversion of deoxy-ribose 1-phosphate (dRib-1-P) and ribose 1-phosphate (Rib-1-P) to deoxy-ribose 5-phosphate (dRib-5-P) and ribose 5-phosphate (Rib-5-P), respectively.
  Evidence for the pathway: by sequence model
Step 2 of 2: Deoxyribose-phosphate aldolase, gene deoC (MGAS9429_Spy1590), UniProt Q1JK46, EC 4.1.2.4
  2-deoxy-D-ribose 5-phosphate = D-glyceraldehyde 3-phosphate + acetaldehyde [RHEA:12821]
  Location: Cytoplasm
  Evidence for the pathway: by sequence model

Pathway: 2-deoxy-D-ribose 1-phosphate degradation (carbohydrate degradation) in Streptococcus pyogenes serotype M12 (strain MGAS9429).
